Reaction catalysed:
- D-tryptophan + acetyl-CoA = N-acetyl-D-tryptophan + CoA + H(+)
Rhea reactions: D-tryptophan + acetyl-CoA = N-acetyl-D-tryptophan + CoA + H(+) (RHEA:10060)

Swiss-Prot proteins (1 in 1 organisms):
- Saccharomyces cerevisiae (strain ATCC 204508 / S288c) (Baker's yeast): HPA3 (P39979)

This is EC 2.3.1.34, D-tryptophan N-acetyltransferase.
Class: Transferases (EC 2.-.-.-) > Acyltransferases (EC 2.3.-.-) > Transferring groups other than amino-acyl groups (EC 2.3.1.-)
